Pathway figure: Identification of Conserved Moieties in Metabolic Networks by Graph Theoretical Analysis of Atom Transition Networks
Paper: Identification of Conserved Moieties in Metabolic Networks by Graph Theoretical Analysis of Atom Transition Networks. Hulda S. Haraldsdóttir, et al. PLoS Comput Biol. 2016 Nov;12(11):e1004999. PMC5117560, F4

Caption: Metabolite abbreviations are, Phe: L-phenylalanine (VMH [] ID: phe_L), Tyr: L-tyrosine (VMH ID: tyr_L), L-DOPA: levodopa (VMH ID: 34dhphe), DA: dopamine (VMH ID: dopa), BH4: tetrahydrobiopterin (VMH ID: thbpt), BH2: dihydrobiopterin (VMH ID: dhbpt). Internal reactions are labelled R1–R4. R1 (dashed lines) is the phenylalanine hydroxylase reaction (VMH ID: r0399). R2 (dotted lines) is the tyrosine hydroxylase reaction (VMH ID: TYR3MO2 and THBPT4ACAMDASE). R3 (dash-dotted lines) is the DOPA decarboxylase reaction (VMH ID: 3HLYTCL). R4 (solid line) is a composite of the formate dehydrogenase reaction (VMH ID: FDH) and the dihydropteridine reductase reaction (VMH ID: DHPR). Exchange reactions are labelled E1–E6. The hydrogen ion (H+) exchange reaction E7 was omitted to simplify the figure. Atoms are numbered according to their order in each metabolite’s molfile. Atoms of different elements are numbered separately, in colours matching their elemental symbol. Atoms belonging to the same conserved moiety have identically coloured backgrounds.
